PPP2R2A (Homo sapiens): relations recorded in Comparative Toxicogenomics Database
Pathway Commons computed the links between genes from records about chemicals. Many just mean that two genes share a chemical or a treatment in the cited papers.

PPP2R2A changes the state of TFE3 [PMID 29945972].
PPP2R2A controls expression of H2AX [PMID 25772433].
PPP2R2A has its expression controlled by CYP3A4 [PMID 33884520]; NOG [PMID 27188386].
PPP2R2A has its state changed by AQP7 [PMID 11972053, 32406909]; AQP9 [PMID 11972053, 19341753, 32406909]; AS3MT [PMID 28537708, 32406909]; CTSL [PMID 23968587, 32406909]; GSTO1 [PMID 16930657, 32406909]; OGA; PNP [PMID 12928150, 19248796, 32406909]; SLCO1B1 [PMID 16479312, 32406909].
PPP2R2A is affected by (-)-demecolcine [PMID 23649840]; 17beta-estradiol [PMID 22574217]; 17beta-hydroxy-17-methylestra-4,9,11-trien-3-one [PMID 17152098, 17220478]; 2,2',4,4'-Tetrabromodiphenyl ether [PMID 31675489]; 2-methylcholine [PMID 21179406]; Bisphenol B [PMID 34186270]; Copper [PMID 30911355]; Enterolactone [PMID 19167446]; N(alpha)-methyl-L-tryptophan [PMID 31054353]; N-methyl-4-phenylpyridinium; Nor-9-carboxy-delta9-THC [PMID 30521419]; U0126 [PMID 12710931]; acrylamide [PMID 32763439]; aristolochic acid A [PMID 33212167]; arsenite(3-) [PMID 32406909]; atrazine [PMID 22378314]; benzo[a]pyrene [PMID 32234424]; benzo[a]pyrene diol epoxide I [PMID 20018196]; bisphenol A [PMID 31601247]; bisphenol F [PMID 34186270]; bortezomib [PMID 20977926]; carbamazepine [PMID 24752500]; chelator [PMID 30911355]; cisplatin [PMID 27392435]; copper(II) sulfate [PMID 19549813].
PPP2R2A is affected by coumestrol [PMID 19167446]; cyclosporin A [PMID 20106945]; diclofenac [PMID 24752500]; diethylstilbestrol [PMID 36621641]; dorsomorphin [PMID 27188386]; doxorubicin [PMID 29803840]; enzyme inhibitor [PMID 23301498]; formaldehyde [PMID 20655997]; fulvestrant [PMID 31601247]; ivermectin [PMID 32959892]; microcystin-LR [PMID 23436320, 27393157]; phenobarbital [PMID 19159669]; ribonucleotide; trichostatin A [PMID 24935251, 26272509, 27188386]; valproic acid [PMID 21427059, 23179753].
PPP2R2A is in a complex with G3BP1; NDRG1.